3-Octaprenyl-4-hydroxybenzoate (cpd03443) in ModelSEED biochemistry

formula C47H69O3, charge -1, mass 681.0; SMILES CC(C)=CCC/C(C)=C/CC/C(C)=C/CC/C(C)=C/CC/C(C)=C/CC/C(C)=C/CC/C(C)=C/CC/C(C)=C/Cc1cc(C(=O)[O-])ccc1O; InChIKey UTIBHEBNILDQKX-LQOKPSQISA-M

Synonyms: 4-Hydroxy-3-octaprenylbenzoate; 4-hydroxy-3-[(2E,6E,10E,14E,18E,22E,26E)-3,7,11,15,19,23,27,31-octamethyldotriaconta-2,6,10,14,18,22,26,30-octaen-1-yl]benzoate; 4-hydroxy-3-all-trans-octaprenylbenzoate; 4-hydroxy-3-octaprenylbenzoate

KEGG C05809; MetaCyc 3-OCTAPRENYL-4-HYDROXYBENZOATE; ChEBI 1617; BiGG 3ophb

Formed in:
- 4-Hydroxybenzoate + Farnesylfarnesylgeraniol => PPi + 3-Octaprenyl-4-hydroxybenzoate (rxn03893, EC 2.5.1.-, 2.5.1.39)
- CO2 + 2-Octaprenylphenol => ADP + 3-Octaprenyl-4-hydroxybenzoate (rxn31691, EC 4.1.1.-)
Consumed in:
- H+ + 3-Octaprenyl-4-hydroxybenzoate => CO2 + 2-Octaprenylphenol (rxn03393, EC 4.1.1.-)
- NADPH + O2 + H+ + 3-Octaprenyl-4-hydroxybenzoate => H2O + NADP + 3,4-dihydroxy-5-all-trans-octaprenylbenzoate (rxn25474, EC 1.14.13.-)